Pathway figure: Roles of Glucagon-Like Peptide-1 and Its Analogues in Dementia Targeting Impaired Insulin Secretion and Neurodegeneration
Paper: Potential Roles of Glucagon-Like Peptide-1 and Its Analogues in Dementia Targeting Impaired Insulin Secretion and Neurodegeneration. Sidharth Mehan, et al. Degener Neurol Neuromuscul Dis. 2022;12:31-59. PMC8921673, F1
Candidate Homo sapiens genes, from OCR of the figure and alias matching: IRS1, ABO, GSK3B

Caption: Impaired insulin signaling/ secretion involved in the progression of dementia This schematic diagram depicts both normal and abnormal insulin signaling in the brain. Insulin activates signaling pathways such as AKT, PI3K, JNK, NF-KB, GLUT4 and GSK3. Synaptic plasticity and memory are both linked to the PI3K pathway. The PI3K pathway is linked to synaptic plasticity and memory. As a result, aberrant insulin binding can cause neuroinflammation by activating proinflammatory cytokines and lowering cognitive capacities via JNK and NF-KB. Long-term memory loss is caused by oxidative stress, mitochondrial dysfunction, and inflammation caused by GSK3 and its hyperphosphorylation. It also elevates the expression of caspase-3 and 9, which ultimately leads to neuronal cell death.
